beta-Alanine
Oncomelania hupensis, Comparative Toxicogenomics Database, MeSH D015091

Effects on cell and tissue processes:
- [Niclosamide analog results in increased metabolic process] which results in increased abundance of beta-Alanine, in Tissues (PMID 32533936)
